AASS (Homo sapiens): relations recorded in KEGG
Pathway Commons derived these pairs by rule from the database's reactions. Any PMIDs belong to those reactions, and may not test the pair.

AASS catalyses a step that follows the step catalysed by CARNS1; GGH; NIT2; OPLAH.
AASS catalyses a step that precedes the step catalysed by CARNS1; KARS1; L2HGDH.